Reaction: ATP:validone 7-phosphotransferase
KEGG reaction R11406

Equation
ATP + Validone <=> ADP + Validone 7-phosphate

Compounds
ATP (C00002, C10H16N5O13P3)
ADP (C00008, C10H15N5O10P2)
Validone 7-phosphate (C21218, C7H13O8P)
Validone (C21371, C7H12O5)

Substrate-product pairs
Validone 7-phosphate / Validone (RC00017)

Enzymes
C7-cyclitol 7-kinase (EC 2.7.1.214)

Cross-references
RHEA: 49427
